iEcDH1_1363: Glycine and Serine Metabolism
Organism: Escherichia coli DH1
14 reactions and 14 genes.
The model file names no subsystems; reactions are grouped by the subsystem or pathway that their identifiers have in BiGG, VMH, KEGG or MetaCyc, so a group may be only a fragment of its pathway.

- NADP+ + D-Serine <=> 2-Aminomalonate semialdehyde + H+ + NADPH in the cytosol. D-serine dehydrogenase, encoded by EcDH1_2106.
- NADP+ + L-Serine <=> 2-Aminomalonate semialdehyde + H+ + NADPH in the cytosol. L-serine dehydrogenase (EC 1.1.1.276), encoded by EcDH1_2106.
- ATP + (R)-Glycerate => D-Glycerate 2-phosphate + ADP + H+ in the cytosol. Glycerate kinase (EC 2.7.1.31, 2.7.1.165), encoded by EcDH1_0581.
- N-Methyltryptophan + H2O + O2 => Formaldehyde + Hydrogen peroxide + L-Tryptophan in the cytosol. N-methyltryptophan oxidase (EC 1.5.3.2), encoded by EcDH1_2587.
- 3-Phospho-D-glycerate + NAD+ => 3-Phosphohydroxypyruvate + H+ + NADH in the cytosol. Phosphoglycerate dehydrogenase (EC 1.1.1.95), encoded by EcDH1_0780.
- 3-Phosphohydroxypyruvate + L-Glutamate => 2-Oxoglutarate + O-Phospho-L-serine in the cytosol. Phosphoserine transaminase (EC 2.6.1.52), encoded by EcDH1_2736.
- H2O + O-Phospho-L-serine => Phosphate + L-Serine in the cytosol. Phosphoserine phosphatase (L-serine) (EC 3.1.3.3), encoded by EcDH1_3610.
- L-Serine + 5,6,7,8-Tetrahydrofolate <=> Glycine + H2O + 5,10-Methylenetetrahydrofolate in the cytosol. Glycine hydroxymethyltransferase, reversible (EC 2.1.2.1), encoded by EcDH1_1117.
- Acetyl-CoA + Glycine <=> L-2-Amino-3-oxobutanoate + CoA in the cytosol. Glycine C-acetyltransferase (EC 2.3.1.29, 2.3.1.37), encoded by EcDH1_0088.
- L-Serine => Ammonium + Pyruvate in the cytosol. L-serine deaminase (EC 4.3.1.15, 4.3.1.19, 4.3.1.17), encoded by EcDH1_0591 or EcDH1_1829 or EcDH1_1829 or EcDH1_4259.
- H2O + O2 + Sarcosine => Formaldehyde + Glycine + Hydrogen peroxide in the cytosol. Sarcosine oxidase (EC 1.5.3.1), encoded by EcDH1_2587.
- D-Serine => Ammonium + Pyruvate in the cytosol. D-serine deaminase (EC 4.3.1.18), encoded by EcDH1_1291.
- NAD+ + L-Threonine => L-2-Amino-3-oxobutanoate + H+ + NADH in the cytosol. L-threonine dehydrogenase (EC 1.1.1.103), encoded by EcDH1_0089.
- H2O + O-Phospho-L-serine => Phosphate + L-Serine in the periplasm. Phospho-L-serine phosphatase (periplasmic) (EC 3.1.3.3), encoded by EcDH1_3937.

Genes: EcDH1_2106, EcDH1_1117, EcDH1_0088, EcDH1_0581, EcDH1_2587, EcDH1_0780, EcDH1_1291, EcDH1_0591, EcDH1_1829, EcDH1_4259, EcDH1_0089, EcDH1_2736, EcDH1_3610, EcDH1_3937